D-Carnitine (cpd10719) in ModelSEED biochemistry

formula C7H15NO3, charge 0, mass 161.0; SMILES C[N+](C)(C)C[C@@H](O)CC(=O)[O-]; InChIKey PHIQHXFUZVPYII-LURJTMIESA-N

Synonyms: (+)-Carnitine; (3S)-3-hydroxy-4-(trimethylammonio)butanoate; (S)-Carnitine; (S)-carnitine; Carnitine D-form; D-(3-Carboxy-2-hydroxypropyl)trimethylammonium hydroxide, inner salt; S-(+)-3-hydroxy-4-trimethylaminobutyrate; carnitine (D-form)

KEGG C15025; MetaCyc D-CARNITINE; ChEBI 11060; BiGG crn__D

Formed in:
- H2O [inside] + ATP [inside] + D-Carnitine [outside] => ADP [inside] + Phosphate [inside] + H+ [inside] + D-Carnitine [inside] (rxn08259)
- H+ [outside] + D-Carnitine [outside] <=> H+ [inside] + D-Carnitine [inside] (rxn08261)
- Carnitine [outside] + D-Carnitine [inside] <=> Carnitine [inside] + D-Carnitine [outside] (rxn08264)
- O2 + 2-Oxoglutarate + gamma-butyrobetaine => CO2 + Succinate + D-Carnitine (rxn15330, EC 1.14.11.1)
- H2O + D-carnitinyl-CoA => CoA + H+ + D-Carnitine (rxn19447, EC 6.3.2.-)
- D-Carnitine [outside] <=> D-Carnitine [inside] (rxn50338)
Consumed in:
- NAD + D-Carnitine <=> NADH + H+ + 3-Dehydrocarnitine (rxn01407, EC 1.1.1.254)
- ATP + CoA + D-Carnitine <=> ADP + Phosphate + D-carnitinyl-CoA (rxn08260)
- Acetyl-CoA + D-Carnitine <=> CoA + O-Acetylcarnitine (rxn15328, EC 2.3.1.7)
- H+ + D-Carnitine => CO2 + 2-Methylcholine (rxn15332, EC 4.1.1.42)
- D-Carnitine <=> Carnitine (rxn19262, EC 5.-.-.-, 5.1.2.M1)
- D-Carnitine <=> Carnitine (rxn30628)
- NADPH + O2 + H+ + D-Carnitine => H2O + NADP + (CH3)3N + D,L-malic semialdehyde (rxn37259)
- NADH + O2 + H+ + D-Carnitine => H2O + NAD + (CH3)3N + D,L-malic semialdehyde (rxn37260)